FAD biosynthesis in Danio rerio (Zebrafish) (Brachydanio rerio)

Class: Cofactor biosynthesis

Sub-pathway: FAD from FMN
Step 1 of 1: Bifunctional FAD diphosphatase/FAD synthase, gene flad1, UniProt Q68EH8, EC 3.6.1.18, 3.6.1.22, 2.7.7.2
  FMN + ATP + H(+) => FAD + diphosphate [RHEA:17237]
  FAD + H2O => FMN + AMP + 2 H(+) [RHEA:13889]
  NADH + H2O => reduced beta-nicotinamide D-ribonucleotide + AMP + 2 H(+) [RHEA:48868]
  Cofactors: Mg(2+), Co(2+), K(+)
  Location: Cytoplasm, cytosol. Mitochondrion matrix. Nucleus
